Regulatory module: Module M56.52: colanic acid biosynthetic process
Species: Escherichia coli str. K-12 substr. MG1655
Database: Abasy Atlas
Enriched processes: colanic acid biosynthetic process (GO:0009242, q = 3.9e-02)
Method: natural decomposition of the regulatory network into locally independent modules

Genes:
- mcbA: protein involved in colanic acid production
- mcbR: McbR DNA-binding transcriptional dual regulator
- yciE: conserved protein
- yciF: putative structural protein
- yciG: predicted protein
